uS9/yS16 role in translation initiation
GO-CAM causal activity model. Organism: Saccharomyces cerevisiae S288C.
Gene products: RPS16A, RPS16B

Activities:
1. structural constituent of ribosome, enabled by RPS16A [author statement without traceable support: PMID 9559554]
   occurs in: cytosolic small ribosomal subunit [PMID 9559554]
   part of: translational initiation [PMID 30481328]

2. structural constituent of ribosome, enabled by RPS16B [author statement without traceable support: PMID 9559554]
   occurs in: cytosolic small ribosomal subunit [PMID 9559554]
   part of: translational initiation [PMID 30481328]